pathway: Valine, leucine and isoleucine degradation

ModelSEED model template for archaea, version 6. Each reaction is followed by the functional roles that bring it into a model.

H2O + NAD + L-Leucine <=> NADH + NH3 + H+ + 4MOP (rxn00804; conditional)
  requires: Leucine dehydrogenase (EC 1.4.1.9) OR Branched-chain amino acid dehydrogenase [deaminating] (EC 1.4.1.9)(EC 1.4.1.23)
TPP + H+ + 4MOP => CO2 + 3-Methyl-1-hydroxybutyl-TPP (rxn07432; conditional)
  requires: Branched-chain alpha-keto acid dehydrogenase, E1 component, beta subunit (EC 1.2.4.4) AND Branched-chain alpha-keto acid dehydrogenase, E1 component, alpha subunit (EC 1.2.4.4)
Lipoamide + 3-Methyl-1-hydroxybutyl-TPP <=> TPP + S-(3-Methylbutanoyl)-dihydrolipoamide-E (rxn07433; conditional)
  requires: Branched-chain alpha-keto acid dehydrogenase, E1 component, beta subunit (EC 1.2.4.4) AND Branched-chain alpha-keto acid dehydrogenase, E1 component, alpha subunit (EC 1.2.4.4)
TPP + H+ + 3-Methyl-2-oxobutanoate => CO2 + 2-Methyl-1-hydroxypropyl-TPP (rxn07430; conditional)
  requires: Branched-chain alpha-keto acid dehydrogenase, E1 component, beta subunit (EC 1.2.4.4) AND Branched-chain alpha-keto acid dehydrogenase, E1 component, alpha subunit (EC 1.2.4.4)
Lipoamide + 2-Methyl-1-hydroxypropyl-TPP <=> TPP + S-(2-Methylpropionyl)-dihydrolipoamide (rxn07431; conditional)
  requires: Branched-chain alpha-keto acid dehydrogenase, E1 component, beta subunit (EC 1.2.4.4) AND Branched-chain alpha-keto acid dehydrogenase, E1 component, alpha subunit (EC 1.2.4.4)
TPP + H+ + 3MOP => CO2 + 2-Methyl-1-hydroxybutyl-TPP (rxn07434; conditional)
  requires: Branched-chain alpha-keto acid dehydrogenase, E1 component, beta subunit (EC 1.2.4.4) AND Branched-chain alpha-keto acid dehydrogenase, E1 component, alpha subunit (EC 1.2.4.4)
Lipoamide + 2-Methyl-1-hydroxybutyl-TPP <=> TPP + S-(2-Methylbutanoyl)-dihydrolipoamide-E (rxn07435; conditional)
  requires: Branched-chain alpha-keto acid dehydrogenase, E1 component, beta subunit (EC 1.2.4.4) AND Branched-chain alpha-keto acid dehydrogenase, E1 component, alpha subunit (EC 1.2.4.4)
2-Oxoglutarate + L-Leucine <=> L-Glutamate + 4MOP (rxn00806; conditional)
  requires: Branched-chain amino acid aminotransferase (EC 2.6.1.42)
2-Oxoglutarate + L-Valine <=> L-Glutamate + 3-Methyl-2-oxobutanoate (rxn00903; conditional)
  requires: Branched-chain amino acid aminotransferase (EC 2.6.1.42)
H2O + NAD + L-Valine <=> NADH + NH3 + H+ + 3-Methyl-2-oxobutanoate (rxn01045; conditional)
  requires: Branched-chain amino acid dehydrogenase [deaminating] (EC 1.4.1.9)(EC 1.4.1.23)
L-Leucine <=> L-beta-Leucine (rxn00807; conditional)
H2O + NAD + L-beta-Leucine <=> NADH + NH3 + H+ + beta-Ketoisocaproate (rxn02783; conditional)
H2O + O2 + L-Isoleucine => NH3 + H2O2 + 3MOP (rxn01574; conditional)
CoA + 3MOP + 2 Oxidizedferredoxin => CO2 + H+ + 2-Methylbutyryl-CoA + 2 Reducedferredoxin (rxn14109; conditional)
  requires: Ketoisovalerate oxidoreductase subunit VorG (EC 1.2.7.7) AND Ketoisovalerate oxidoreductase subunit VorC (EC 1.2.7.7) AND Ketoisovalerate oxidoreductase subunit VorD (EC 1.2.7.7) AND Ketoisovalerate oxidoreductase subunit VorA (EC 1.2.7.7) AND Ketoisovalerate oxidoreductase subunit VorB (EC 1.2.7.7)
Dihydrolipoamide + 2-Methylbutyryl-CoA <=> CoA + S-(2-Methylbutanoyl)-dihydrolipoamide-E (rxn06335; conditional)
  requires: Dihydrolipoamide acyltransferase component of branched-chain alpha-keto acid dehydrogenase complex (EC 2.3.1.168) OR Lipoamide acyltransferase component of branched-chain alpha-keto acid dehydrogenase complex (EC 2.3.1.-)
2-Oxoglutarate + L-Isoleucine <=> L-Glutamate + 3MOP (rxn01575; conditional)
  requires: Branched-chain amino acid aminotransferase (EC 2.6.1.42)
2-Oxoglutarate + L-3-Amino-isobutyrate <=> L-Glutamate + 3-Oxo-2-methylpropanoate (rxn02926; conditional)
H2O + NAD + 3-Oxo-2-methylpropanoate <=> NADH + 2 H+ + Methylmalonate (rxn02729; conditional)
Dihydrolipoamide + Isobutyryl-CoA <=> CoA + S-(2-Methylpropionyl)-dihydrolipoamide (rxn01925; conditional)
  requires: Dihydrolipoamide acyltransferase component of branched-chain alpha-keto acid dehydrogenase complex (EC 2.3.1.168)
3-Hydroxyisovaleryl-CoA <=> H2O + H+ + Dimethylacryloyl-CoA (rxn02888; conditional)
FADH2 + Dimethylacryloyl-CoA => FAD + H+ + Isovaleryl-CoA (rxn02866; conditional)
  requires: Isovaleryl-CoA dehydrogenase (EC 1.3.99.10) OR Isovaleryl-CoA dehydrogenase (EC 1.3.8.4)
Dihydrolipoamide + Isovaleryl-CoA <=> CoA + S-(3-Methylbutanoyl)-dihydrolipoamide-E (rxn06586; conditional)
  requires: Dihydrolipoamide acyltransferase component of branched-chain alpha-keto acid dehydrogenase complex (EC 2.3.1.168)
NAD + 2-methyl-3-hydroxy-butyryl-CoA <=> NADH + H+ + 2-Methylacetoacetyl-CoA (rxn02933; conditional)
  requires: Enoyl-CoA hydratase [isoleucine degradation] (EC 4.2.1.17) AND 3-hydroxyacyl-CoA dehydrogenase (EC 1.1.1.35)
Acetyl-CoA + Propionyl-CoA <=> CoA + 2-Methylacetoacetyl-CoA (rxn00676; conditional)
  requires: 3-ketoacyl-CoA thiolase (EC 2.3.1.16) OR 3-ketoacyl-CoA thiolase [fadN-fadA-fadE operon] (EC 2.3.1.16) OR 3-ketoacyl-CoA thiolase 2 [fadN-fadA-fadE operon] (EC 2.3.1.16)
2-methyl-3-hydroxy-butyryl-CoA <=> H2O + Tiglyl-CoA (rxn02934; conditional)
  requires: Enoyl-CoA hydratase (EC 4.2.1.17) OR Enoyl-CoA hydratase [isoleucine degradation] (EC 4.2.1.17)
H2O + Methacrylyl-CoA <=> (S)-3-Hydroxyisobutyryl-CoA (rxn02949; conditional)
  requires: Enoyl-CoA hydratase [valine degradation] (EC 4.2.1.17) OR Enoyl-CoA hydratase (EC 4.2.1.17)
H2O + (S)-3-Hydroxyisobutyryl-CoA => CoA + H+ + 3-Hydroxyisobutyrate (rxn03433; conditional)
  requires: 3-hydroxyisobutyryl-CoA hydrolase (EC 3.1.2.4)
Succinyl-CoA + Acetoacetate <=> Succinate + Acetoacetyl-CoA (rxn00290; conditional)
  requires: Succinyl-CoA:3-ketoacid-coenzyme A transferase subunit A (EC 2.8.3.5) AND Succinyl-CoA:3-ketoacid-coenzyme A transferase subunit B (EC 2.8.3.5)
H2O + Acetyl-CoA + Acetoacetyl-CoA => CoA + H+ + HMG-CoA (rxn01454; conditional)
  requires: Hydroxymethylglutaryl-CoA synthase (EC 2.3.3.10) OR Hydroxymethylglutaryl-CoA synthase (EC 2.3.3.10) / conserved protein associated with acetyl-CoA C-acyltransferase and HMGCo
HMG-CoA <=> Acetyl-CoA + Acetoacetate (rxn00991; conditional)
  requires: Hydroxymethylglutaryl-CoA lyase (EC 4.1.3.4)
HMG-CoA <=> H2O + 3-Methylglutaconyl-CoA (rxn01504; conditional)
  requires: Methylglutaconyl-CoA hydratase (EC 4.2.1.18)
ATP + H2CO3 + Dimethylacryloyl-CoA => ADP + Phosphate + H+ + 3-Methylglutaconyl-CoA (rxn02889; conditional)
  requires: Methylcrotonyl-CoA carboxylase biotin-containing subunit (EC 6.4.1.4) OR Methylcrotonyl-CoA carboxylase carboxyl transferase subunit (EC 6.4.1.4)
L-Alanine + 3-Oxo-2-methylpropanoate <=> Pyruvate + L-3-Amino-isobutyrate (rxn02925; conditional)
  requires: Omega-amino acid--pyruvate aminotransferase (EC 2.6.1.18)
H2O + O2 + 3-Oxo-2-methylpropanoate => H2O2 + H+ + Methylmalonate (rxn11475; conditional)